Protoheme biosynthesis in Listeria monocytogenes serotype 4b (strain F2365)

Class: Porphyrin-containing compound metabolism

Member: Coproheme decarboxylase, gene chdC (LMOf2365_2146), UniProt Q71XQ0, EC 1.3.98.5
  Fe-coproporphyrin III + 2 H2O2 + 2 H(+) => heme b + 2 CO2 + 4 H2O [RHEA:56516]
  Fe-coproporphyrin III + H2O2 + H(+) => harderoheme III + CO2 + 2 H2O [RHEA:57940]
  harderoheme III + H2O2 + H(+) => heme b + CO2 + 2 H2O [RHEA:57944]
  Cofactors: Fe-coproporphyrin III
  Evidence for the pathway: by sequence model
Member: Coproporphyrin III ferrochelatase, gene cpfC (LMOf2365_2244), UniProt Q71XF4, EC 4.99.1.9
  coproporphyrin III + Fe(2+) => Fe-coproporphyrin III + 2 H(+) [RHEA:49572]
  Location: Cytoplasm
  Evidence for the pathway: by sequence model
